Pathway figure: LPS transferring pathway and modulation of TLR4 signaling cascade
Paper: The Exercise Training Modulatory Effects on the Obesity-Induced Immunometabolic Dysfunctions. Nakisa Soltani, et al. Diabetes Metab Syndr Obes. 2020;13:785-810. PMC7090203, F2
Possible Homo sapiens genes, matched automatically to the figure's text: TLR4, TIRAP, MYD88, TRAF3, TRAF6, LBP, IRF3, CD14

Caption: LPS transferring pathway and modulation of TLR4 signaling cascade. (a) TLR4-MD2 complex and LPS recognizing: TLR4 signaling cascade is activated following LPS sensing mediated by three different protein activities, causing both ligand recognizing and transferring to receptor. The LBP-LPS complex is recognized by CD14, TLR4 co-receptor, leading to TLR4 cascade activation. (b) TLR4 protein adaptors and negative regulators: TLR4 signaling necessitates recruiting two main adaptors, including MyD88 and TRIF. Activation of other mediators causes the phosphorylation of some proteins which leads to the translocation of inflammatory transcription factors into nucleus, inducing effective inflammatory genes upregulation. Modulating of TLR4 is mediated by the negative regulator proteins in different stages (TLR4 sensing ligand, CD14, adaptor recruitment, transcriptional factor activation, transcriptional factor translocation, gene transcription) to either control the excessive response of TLR4 or suppress its activities at an effective time following an inflammatory response.Abbreviations: TLR4, toll-like receptor 4; LPS, lipopolysaccharide; LBP, LPS-binding protein; CD, cluster of differentiation; MD2, myeloid differentiation factor 2; MyD88, myeloid differentiation factor 88; TRIF, TIR domain-containing adaptor-inducing IFN-β; TIRAP, TIR domain-containing adaptor protein; TRAM, TRIF-related adaptor molecule; IRAK, IL-1R-associated kinase; TRAF6, TNF-receptor-associated factor 6; IKK, inhibitor of kappa light polypeptide gene enhancer in B-cells kinase; IL, interleukin; MAPK, mitogen-activated protein kinase; TNFα, tumor necrosis factor α; JNK, c-Jun N-terminal kinase; AP-1, activator protein 1; NF-κB, nuclear factor kappa-light-chain-enhancer of activated B cells; IRF, interferon regulatory factor; p, phosphorylation.
